Organism: Pseudomonas aeruginosa PAO1
Location: Unknown
General function: regulation of transcription, DNA-templated
Specific function: DNA binding

Gene Ontology:
Function: DNA binding
Process: regulation of transcription, DNA-templated

Protein: probable transcriptional regulator (PA4157)